Tsukushinamine A
KEGG compound C10791

[Properties]
Formula: C15H20N2O
Exact mass: 244.1576
Mol weight: 244.33

[Cross-references]
CAS: 70711-82-9
PubChem: 12974
KNApSAcK: C00002240
NIKKAJI: J37.243I
